Caption: Integrative model of crosstalk between metabolism and resistance to quinolones. Metabolites, such as sugars and amino acids energize antibiotics efflux pumps through increasing proton motive force. In a different manner, these metabolites produce genomic effects, such as increasing inner membrane permeases, porins and metabolic pathway components that in turn may modulate the resistance to quinolones. Besides antimicrobial effects and expression of genes involved in quinolones resistance itself, quinolones may increase the expression of genes involved in resistance to other biocides. Figures were drawn from scratch using Freehands 10 (Macromedia, San Francisco, CA, USA).
Paper: Biological Effects of Quinolones: A Family of Broad-Spectrum Antimicrobial Agents. Ana R. Millanao, et al. Molecules. 2021 Dec;26(23):7153. PMC8658791, F4
Pathway figure: Biological Effects of Quinolones: A Family of Broad-Spectrum Antimicrobial Agents
